Organism: Homo sapiens

Regulation collected from pathway and interaction resources:
- Signalling regulators without a cited paper, each activates [this gene product]: CDC42BPA, PPP1R12A, ROCK1, ROCK2 [Wang]

Intercellular roles and location: intracellular

Target: SHROOM1
Identifier: Q2M3G4
Protein name: Protein Shroom1